Trib3: innate immunity interactions
Curated in InnateDB. Organism: Mus musculus.

- BMPR2 interacts with Trib3 (physical association). two hybrid, PMID 17576816; anti tag coimmunoprecipitation, fibroblast, kidney, PMID 17576816
- Smurf1 interacts with Trib3 (physical association). two hybrid, PMID 17576816